# Grm6
Organism: Mus musculus
Protein name: Metabotropic glutamate receptor 6

Ligands in cell-cell communication lists:
1. Agt (Angiotensinogen): listed by NicheNet v1; predicted
2. Apln (Apelin): listed by NicheNet v1; predicted
3. Ccl19 (C-C motif chemokine 19): listed by NicheNet v1; predicted
4. Ccl20 (C-C motif chemokine 20): listed by NicheNet v1; predicted
5. Ccl21a (C-C motif chemokine 21a): listed by NicheNet v1; predicted
6. Ccl25 (C-C motif chemokine 25): listed by NicheNet v1; predicted
7. Ccl28 (C-C motif chemokine 28): listed by NicheNet v1; predicted
8. Ccl5 (C-C motif chemokine 5): listed by NicheNet v1; predicted
9. Cort (Cortistatin): listed by NicheNet v1; predicted
10. Cxcl1 (Growth-regulated alpha protein): listed by NicheNet v1; predicted
11. Cxcl10 (C-X-C motif chemokine 10): listed by NicheNet v1; predicted
12. Cxcl11 (C-X-C motif chemokine 11): listed by NicheNet v1; predicted
13. Cxcl12 (Stromal cell-derived factor 1): listed by NicheNet v1; predicted
14. Cxcl13 (C-X-C motif chemokine 13): listed by NicheNet v1; predicted
15. Cxcl16 (C-X-C motif chemokine 16): listed by NicheNet v1; predicted
16. Cxcl2 (C-X-C motif chemokine 2): listed by NicheNet v1; predicted
17. Cxcl5 (C-X-C motif chemokine 5): listed by NicheNet v1; predicted
18. Cxcl9 (C-X-C motif chemokine 9): listed by NicheNet v1; predicted
19. Gal (Galanin peptides): listed by NicheNet v1; predicted
20. Glu (made or released through Gls+Slc17a6+Slc17a7+Slc17a8): listed by NeuronChatDB; Neurotransmitter
21. Gm13306: listed by NicheNet v1; predicted
22. Hc: listed by NicheNet v1; predicted
23. Insl5 (Insulin-like peptide INSL5): listed by NicheNet v1; predicted
24. L-Glutamic acid: listed by MEBOCOST; metabolite receptor
25. Npy (Pro-neuropeptide Y): listed by NicheNet v1; predicted
26. Pdyn (Proenkephalin-B): listed by NicheNet v1; predicted
27. Penk (Proenkephalin-A): listed by NicheNet v1; predicted
28. Pf4 (Platelet factor 4): listed by NicheNet v1; predicted
29. Phosphoserine: listed by MEBOCOST; metabolite receptor
30. Pmch (Pro-MCH): listed by NicheNet v1; predicted
31. Pnoc (Prepronociceptin): listed by NicheNet v1; predicted
32. Pomc (Pro-opiomelanocortin): listed by NicheNet v1; predicted
33. Ppbp: listed by NicheNet v1; predicted
34. Ppy (Pancreatic polypeptide prohormone): listed by NicheNet v1; predicted
35. Pyy (Peptide YY): listed by NicheNet v1; predicted
36. Rln3 (Relaxin-3): listed by NicheNet v1; predicted
37. Saa1 (Serum amyloid A-1 protein): listed by NicheNet v1; predicted
38. Slc17a6+Gls: listed by CellChatDB v2; Glutamate signalling; non-protein signaling; PMID 24155668, 14612154
39. Slc17a6+Gls2: listed by CellChatDB v2; Glutamate signalling; non-protein signaling; PMID 24155668, 14612154
40. Slc17a7+Gls: listed by CellChatDB v2; Glutamate signalling; non-protein signaling; PMID 24155668, 14612154
41. Slc17a7+Gls2: listed by CellChatDB v2; Glutamate signalling; non-protein signaling; PMID 24155668, 14612154
42. Slc17a8+Gls: listed by CellChatDB v2; Glutamate signalling; non-protein signaling; PMID 24155668, 14612154
43. Slc17a8+Gls2: listed by CellChatDB v2; Glutamate signalling; non-protein signaling; PMID 24155668, 14612154
44. Slc1a1+Gls: listed by CellChatDB v2; Glutamate signalling; non-protein signaling; PMID 24155668, 14612154
45. Slc1a1+Gls2: listed by CellChatDB v2; Glutamate signalling; non-protein signaling; PMID 24155668, 14612154
46. Slc1a2+Gls: listed by CellChatDB v2; Glutamate signalling; non-protein signaling; PMID 24155668, 14612154
47. Slc1a2+Gls2: listed by CellChatDB v2; Glutamate signalling; non-protein signaling; PMID 24155668, 14612154
48. Slc1a3+Gls: listed by CellChatDB v2; Glutamate signalling; non-protein signaling; PMID 24155668, 14612154
49. Slc1a3+Gls2: listed by CellChatDB v2; Glutamate signalling; non-protein signaling; PMID 24155668, 14612154
50. Slc1a6+Gls: listed by CellChatDB v2; Glutamate signalling; non-protein signaling; PMID 24155668, 14612154
51. Slc1a6+Gls2: listed by CellChatDB v2; Glutamate signalling; non-protein signaling; PMID 24155668, 14612154
52. Slc1a7+Gls: listed by CellChatDB v2; Glutamate signalling; non-protein signaling; PMID 24155668, 14612154
53. Slc1a7+Gls2: listed by CellChatDB v2; Glutamate signalling; non-protein signaling; PMID 24155668, 14612154
54. Sst (Somatostatin): listed by NicheNet v1; predicted